Target: hsa-miR-499;hsa-miR-499-5p
Organism: Homo sapiens
Identifier: MIMAT0002870

Regulation collected from pathway and interaction resources:
- TP53 (Cellular tumor antigen p53) represses transcription of hsa-miR-499;hsa-miR-499-5p [TransmiR; PMID 21186368]